Crabp2 (MGI:MGI:88491)
Organism: Mus musculus
Type: Gene Ontology causal activity model

Annotated activities:
- Crabp2 has cyclin binding [sequence orthology: GO_REF:0000008]
- Crabp2 acts causally upstream of or within retinoic acid metabolic process [direct assay: PMID 9826179]
- Crabp2 acts causally upstream of or within embryonic forelimb morphogenesis [mutant phenotype: PMID 7720575]
- Crabp2 acts causally upstream of or within positive regulation of collateral sprouting [direct assay: PMID 18052984]
- Crabp2 has retinoic acid binding [direct assay: PMID 9826179]
Other statements:
- Crabp2 (located in cytoplasm) [sequence orthology: GO_REF:0000008]
- Crabp2 (located in nucleus) [sequence orthology: GO_REF:0000008]